Organism: Homo sapiens

Regulation collected from pathway and interaction resources:
1. FOXP3 (Forkhead box protein P3) regulates transcription of [this gene product] [HTRIdb; PMID 20554955]
2. Binding partners, no direction known: CUL3 [HINT, IntAct; PMID 26399832, 30190310]; KBTBD7 [HINT, IntAct; PMID 30190310, 33961781]

Intercellular roles and location: intracellular

Target: KBTBD8
Identifier: Q8NFY9
Protein name: Kelch repeat and BTB domain-containing protein 8